MNXR157893: Excretion of gliclazide into bile

Reaction: H(+) (MNXM1) [side 1] + ADP (MNXM40333) [side 1] + gliclazide (MNXM55072) [side 2] + phosphate (MNXM9) [side 1] = ATP (MNXM3) [side 1] + gliclazide (MNXM55072) [side 1] + H2O (WATER) [side 1]
Mass and charge balanced. Transport between compartments.
Compounds:
- H(+) (MNXM1; mnx:PROTON), H, charge 1, SMILES [H+]
- ADP (MNXM40333; chebi:456216), C10H12N5O10P2, charge -3, SMILES NC1=NC=NC2=C1N=CN2[C@@H]1O[C@H](COP(=O)([O-])OP(=O)([O-])[O-])[C@@H](O)[C@H]1O
- gliclazide (MNXM55072; chebi:31654), C15H21N3O3S, charge 0, SMILES CC1=CC=C(S(=O)(=O)NC(=O)NN2CC3CCCC3C2)C=C1
- phosphate (MNXM9; chebi:43474), HO4P, charge -2, SMILES [H]OP(=O)([O-])[O-]
- ATP (MNXM3; chebi:30616), C10H12N5O13P3, charge -4, SMILES NC1=NC=NC2=C1N=CN2[C@@H]1O[C@H](COP(=O)([O-])OP(=O)([O-])OP(=O)([O-])[O-])[C@@H](O)[C@H]1O
- H2O (WATER; mnx:WATER), H2O, charge 0, SMILES [H]O[H]

The same reaction in each source database:
- BiGG GLZABCteb (Excretion of gliclazide into bile): ADP C10H12N5O10P2 [cytosol] + H+ [cytosol] + Phosphate [cytosol] + Gliclazide [extracellular] = ATP C10H12N5O13P3 [cytosol] + H2O H2O [cytosol] + Gliclazide [cytosol]
- VMH GLZABCteb: Water [cytosol] + ATP [cytosol] + Gliclazide [cytosol] => h [cytosol] + ADP [cytosol] + hydrogenphosphate [cytosol] + Gliclazide [extracellular]
